Organisms with evidence: Arabidopsis thaliana
Source: PlantCyc 17.0

Reactions in order:
1. MoO2(OH)-molybdopterin cofactor + L-cysteine + a reduced two electron carrier => MoO2(S)-molybdopterin cofactor + L-alanine + H2O + an oxidized electron carrier (EC 2.8.1.9)
   enzyme: molybdenum cofactor sulfurase [Arabidopsis thaliana], encoded by ABA3 (AT1G16540); evidence: PMID 11549764, 15561708, 11553608. Note: The activation of plant enzymes such as aldehyde oxidase (AO) and xanthine dehydrogenase (XDH) depends on the sulfo-form of molybdenum cofactor (moco). The sulfuration of moco is catalyzed by moco sulfurase (ABA3) that converts the dioxo-molybdenum center of the protein to a monooxo/monosulfur-molybdenum center. Moco sulfurase, isolated and cloned from Arabidopsis thaliana, is a two-domain protein that possesses an N-terminal ABA3-NifS domain expressing pyridoxal phosphate (PLP)-dependent sulfurase activity and a C-terminal domain probably involved in recognizing target enzymes and posttranslational activation of ABA3. The NifS domain of moco sulfurase binds PTP cofactor generating a enzyme-bound persulfide intermediate that results from the desulfuration of cysteine. Other than comparable NifS-like proteins the donor sulfur is not used for the formation of [Fe-S] cluster assembly but transferred to moco itself. It appears that ABA3 forms homodimer mediated by ABA3-NifS which allows mobilizing of two sulfurs for the dimeric target enzymes AO and XDH. Moco sulfurase (ABA3) seems to be ubiquitously expressed in plants, the expression being strongly enhanced in response to drought, salt or abscisic acid (ABA) treatment. In vitro experiments suggest that this enzyme can also catalyze the decomposition of L-selenocysteine, however, this compound is not expected to be a natural substrate for this enzyme.

Genes (1): ABA3

This is the pathway molybdenum cofactor sulfulylation (eukaryotes)

Identifier: PWY-5963
Pathway class: Molybdenum-Containing Cofactor Biosynthesis
Linked pathways: MoO2-molybdopterin cofactor -> molybdopterin biosynthesis
References: PMID 11553608, 11848841, 16307306, 12147719, 3393528, 11598126, 14726515, 11050171

Summary:
General Background The transition element molybdenum (Mo) has been long known as an essential micronutrient across the kingdoms of plants, animals, fungi and bacteria. However, molybdate itself is catalytically inactive and, with the exception of bacterial nitrogenase, needs to be activated through complexation by a special cofactor. This molybdenum cofactor (moco) consists of a unique tricyclic pterin compound (molybdopterin) containing a Mo-binding and -coordinating dithiolene group. Moco finally binds to diverse apoproteins and confers activity to the resulting holoproteins ubiquitously involved in essential redox reactions in the global C-, N-, and S-cycles [PMID 11848841] [PMID 16307306]. Although molybdenum enzymes are found in all organism kingdoms only four enzymes have been reported in plants so far [PMID 12147719]. However, the importance of those enzymes is highlighted by the fact that unavailability of Mo, hence failure to complement the apoproteins with moco is lethal for the organism. Moco enzymes in plants are subdivided into two classes, assimilatory nitrate reductase (NADH) [PMID 3393528] and sulfite oxidase [PMID 11598126] originating from the dioxo-form of moco and xanthine dehydrogenase [PMID 14726515] and aldehyde oxidase / indole-3-acetaldehyde oxidase / abscisic aldehyde oxidase [PMID 11050171] that require the addition of a terminal inorganic sulfur to the Mo center (sulfo-form of moco) for enzymatic activity. The chemical nature and biosynthesis of moco has been investigated in detail in bacteria, e.g. [PMID 7836363, 8514783, 8514782, 1587808, 14761975]. The group of R.R. Mendel (TU Braunschweig) has considerably contributed to the corresponding research in plants which results have been summarized in several excellent reviews [PMID 16669776, 16784786, 12147719, 16234918, 9421926]. About This Pathway Plant enzymes such as aldehyde oxidase (AO) and xanthine dehydrogenase (XDH) depend on the sulfo-form of molybdenum cofactor (moco). The so called maturation of moco involves the addition of sulfur to the Mo center catalyzed by the moco sulfurase (ABA3) [PMID 11553608, 15561708]. This enzyme again is a two-domain protein that generates an enzyme-bound persulfide intermediate (ABA3-NifS domain) whereas the C-terminal domain is probably involved in recognizing target enzymes and posttranslational activation of ABA3 [PMID 11553608]. However, whether the sulfuration of moco is carried out before or after the insertion into the apoenzyme remains to be investigated.
